Organism: Staphylococcus epidermidis (strain ATCC 35984 / DSM 28319 / BCRC 17069 / CCUG 31568 / BM 3577 / RP62A)

Sub-pathway: S-adenosyl-L-methionine from L-methionine
Step 1 of 1: S-adenosylmethionine synthase, gene metK (SERP1352), UniProt Q5HNB8, EC 2.5.1.6
  L-methionine + ATP + H2O = S-adenosyl-L-methionine + phosphate + diphosphate [RHEA:21080]
  Cofactors: Mg(2+), K(+)
  Location: Cytoplasm
  Function: Catalyzes the formation of S-adenosylmethionine (AdoMet) from methionine and ATP. The overall synthetic reaction is composed of two sequential steps, AdoMet formation and the subsequent tripolyphosphate hydrolysis which occurs prior to release of AdoMet from the enzyme.
  Evidence for the pathway: by sequence model

Pathway: S-adenosyl-L-methionine biosynthesis (amino-acid biosynthesis) in Staphylococcus epidermidis (strain ATCC 35984 / DSM 28319 / BCRC 17069 / CCUG 31568 / BM 3577 / RP62A).
